Curated chemical-gene interactions, Comparative Toxicogenomics Database
Organism: organism not stated

The compound results in decreased susceptibility to protein alternative form:
- AGT (PMID 18204791)

The compound results in decreased activity of protein:
- CACNA1C (PMID 23261645)

The compound results in increased activity of protein mutant form:
- CFTR (PMID 21568323)

The compound results in decreased susceptibility to protein:
- OXT (PMID 2339153)

The compound results in increased activity of protein:
- REN (PMID 3544790)

Interactions in context:
- the compound inhibits the reaction [[PDGFB protein binds to PDGFB protein] which results in increased expression of AKT1 protein modified form] (PMID 20530298)
- the compound binds to and results in decreased activity of CACNA1C protein (PMID 18441296)
- the compound binds to and results in decreased activity of CACNA1D protein (PMID 18441296)
- the compound inhibits the reaction [TNF protein results in increased expression of CCL2 protein] (PMID 15018304)
- the compound inhibits the reaction [[PDGFB protein binds to PDGFB protein] which results in increased phosphorylation of CSE1L protein] (PMID 19556728)
- the compound inhibits the reaction [[PDGFB protein binds to PDGFB protein] which results in increased phosphorylation of CTTN protein] (PMID 19556728)
- CYP3A4 protein results in increased metabolism of the compound (PMID 11231118)
- the compound inhibits the reaction [Hexachlorocyclohexane results in increased expression of FOS] (PMID 1382176)
- the compound promotes the reaction [GCG protein results in increased abundance of Cyclic AMP] (PMID 7505685)
- the compound inhibits the reaction [[PDGFB protein binds to PDGFB protein] which results in increased activity of PTK2B protein] (PMID 19556728)
- the compound inhibits the reaction [[PDGFB protein binds to PDGFB protein] which results in increased activity of SRC protein] (PMID 19556728)
- the compound inhibits the reaction [[PDGFB protein binds to PDGFB protein] which results in increased expression of SRC protein modified form] (PMID 19556728)
- the compound inhibits the reaction [[PDGFB protein binds to PDGFB protein] which results in increased phosphorylation of PXN protein] (PMID 19556728)
- the compound inhibits the reaction [3-Pyridinecarboxylic acid, 1,4-dihydro-2,6-dimethyl-5-nitro-4-(2-(trifluoromethyl)phenyl)-, Methyl ester promotes the reaction [PTH protein results in increased import of Cadmium Chloride]] (PMID 1648802)

Effects on cell and tissue processes:
- the compound inhibits the reaction [[PDGFB protein binds to PDGFB protein] which results in increased cell chemotaxis], in Aorta, Muscle, Smooth, Vascular, Cells, Cultured (PMID 19556728)
- the compound inhibits the reaction [TNF protein results in increased cell death], in Human Umbilical Vein Endothelial Cells, Cells, Cultured (PMID 15018304)
- the compound inhibits the reaction [TNF protein results in decreased cell population proliferation], in Human Umbilical Vein Endothelial Cells, Cells, Cultured (PMID 15018304)
- the compound results in increased glomerular filtration, in Kidney Glomerulus (PMID 2689026)
- the compound promotes the reaction [GCG protein results in increased gluconeogenesis], in Hepatocytes (PMID 1331589)
- the compound promotes the reaction [GCG protein results in increased glycogen catabolic process], in Hepatocytes, Cells, Cultured (PMID 7505685)
- the compound results in increased negative regulation of calcium ion transmembrane transport via high voltage-gated calcium channel (PMID 32717242)
- the compound affects negative regulation of calcium ion transport (PMID 15085064)
- the compound inhibits the reaction [AGT protein alternative form results in increased regulation of blood pressure], in Blood Vessels (PMID 2201205, 2441155)
- the compound inhibits the reaction [EDN3 protein results in increased regulation of blood pressure], in Blood Vessels (PMID 2059916)
- the compound results in decreased regulation of blood pressure, in Cardiovascular System (PMID 1827026, 2085800)
- the compound results in decreased regulation of blood pressure, in Blood Vessels (PMID 2487801, 2571289)
- the compound inhibits the reaction [EDN1 protein results in decreased renal sodium excretion], in Urine (PMID 7967349)
- the compound inhibits the reaction [AGT protein alternative form results in increased vasoconstriction], in Kidney, Blood Vessels (PMID 2201205)
- the compound inhibits the reaction [EDN1 protein results in increased vasoconstriction], in Blood Vessels (PMID 17178974)
- the compound inhibits the reaction [NPY protein results in increased vasoconstriction], in Arteries (PMID 2455193)
- the compound inhibits the reaction [NPY protein results in increased vasoconstriction], in Blood Vessels (PMID 2802259)
- the compound results in decreased vasoconstriction, in Heart, Blood Vessels (PMID 3768070)
- the compound results in decreased vasoconstriction, in Blood Vessels (PMID 9313622, 9605596)
- [the compound results in increased vasodilation] inhibits the reaction [EDN1 protein results in increased vasoconstriction], in Kidney, Blood Vessels (PMID 7967349)
- the compound results in increased vasodilation, in Blood Vessels (PMID 11334556, 18200771)
- the compound results in increased vasodilation, in Arterioles (PMID 2487801, 2571289)
- the compound results in increased vasodilation, in Gastric Mucosa, Blood Vessels (PMID 2085800)
- the compound results in increased vasodilation, in Intestines, Blood Vessels (PMID 2085800)

Compound: Nifedipine (MeSH D009543)
